Organism: Homo sapiens

Ligands in cell-cell communication lists:
- nerve growth factor, beta polypeptide (NGF): listed by Kirouac 2010

Receptor: NTRK1 / NGFR